NLRP3 inflammasome
Reconciling protective and pathogenic roles of the NLRP3 inflammasome in leishmaniasis. Valerie Harrington, et al. Immunol Rev. ;297(1):53-66. PMC7643606, F1

The NLRP3 inflammasome. Activation of the NLRP3 inflammasome requires two critical steps: (a) Priming: the first step of NLRP3 activation, referred to as priming, is mainly provided by engagement of toll-like receptors (TLR) by TLR ligands that include both pathogen-associated molecular pattern (PAMP) and damage-associated molecular pattern (DAMP). Engagement of TLR promotes activation of NFκB and MAPK signaling pathway, which ultimately promotes upregulation of NLRP3 and pro-IL-1β. (b) Activation: the second signal, known as the activation step, includes PAMP and DAMP which promote NLRP3 oligomerization and complex formation. PAMP and DAMP such as nigericin (via Pannexin1), ATP (via P2X7 receptor) and particulate crystals (lysosomal rupture), the known activating signals, ultimately promote potassium efflux. Change in the potassium concentration initiates oligomerization of NLRP3 and formation of the NLRP3 inflammasome complex consisting of NLRP3, ASC, and caspase-1. Within the NLRP3 inflammasome, caspase-1 is activated, which cleaves pro-IL-1β and pro-IL-18 to generate mature bioactive IL-1β and IL-18. In addition, active capase-1 also cleaves GSDMD to release N-terminal fragment (N-GSDMD), which forms pores in the cell membrane to induce pyroptosis

Candidate Homo sapiens genes, from OCR of the figure and alias matching: NLRP3, GSDMD, IL1B
